Organism: Saccharomyces cerevisiae S288C
Location: Membrane; Multi-pass membrane protein
General function: Involved in secondary active sulfate transmembrane transporter activity
Specific function: High affinity uptake of sulfate into the cell

Metabolites
Sulfate

Gene Ontology
Component: cell part; membrane; membrane part; intrinsic to membrane; integral to membrane
Function: anion transmembrane transporter activity; inorganic anion transmembrane transporter activity; sulfate transmembrane transporter activity; secondary active sulfate transmembrane transporter activity; transporter activity; transmembrane transporter activity; substrate-specific transmembrane transporter activity; ion transmembrane transporter activity
Process: ion transport; anion transport; inorganic anion transport; sulfate transport; transmembrane transport; establishment of localization; transport

References
PMID 9169871, PMID 9055073, PMID 16847258

Protein: Sulfate permease 2 (SUL2, YLR092W, UniProt Q12325); also called High-affinity sulfate transporter 2